Mitochondrial glutamyl-tRNA(Gln) amidotransferase complex
Organism: Homo sapiens
Complex Portal accession: CPX-6174
Also called: GatCAB complex

Transamidates Glu-mt-tRNA(Gln) into Gln-mt-tRNA(Gln), using free glutamine as an amide donor.

Properties: The GATB subunit uses ATP to phosphorylate the glutamate moiety on the Glu-tRNA(Gln), forming a gamma-phosphoryl-Glu-tRNA(Gln) as an activated intermediate. Second, the GATA subunit catalyzes the liberation of ammonia from glutamine as an amide donor. Finally, the complex amidates the activated intermediate using the liberated ammonia to form Gln-tRNA(Gln).

Gene Ontology: glutaminyl-tRNA synthase (glutamine-hydrolyzing) activity (GO:0050567); glutamyl-tRNA(Gln) amidotransferase complex (GO:0030956); glutaminyl-tRNAGln biosynthesis via transamidation (GO:0070681); ATP binding (GO:0005524); mitochondrion (GO:0005739)

Components:
GATC (Glutamyl-tRNA(Gln) amidotransferase subunit C, mitochondrial, UniProt O43716)
GATB (Glutamyl-tRNA(Gln) amidotransferase subunit B, mitochondrial, UniProt O75879)
QRSL1 (Glutamyl-tRNA(Gln) amidotransferase subunit A, mitochondrial, UniProt Q9H0R6)

EC: 6.3.5.7
Rhea reactions: RHEA:17521
hu.MAP: huMAP3_07315.1, huMAP3_03944.1
Evidence: physical interaction evidence used in manual assertion (ECO:0000353); intact:EBI-15806530
References: PMID 19805282